Protein complexes predicted from mass spectrometry experiments, hu.MAP 3.0, confidence level 1 of 6 (1 is the highest)
Organism: Homo sapiens
Each line gives the genes, then the name.

TNIP2, ZNF333 -> Complex 01720.1
GOLGA2, DNAI3, GORASP1 -> Complex 01721.1
ZBTB42, ZNF536, ZEB2, CTBP2, CTBP1, ZNF516, ZBTB18 -> Complex 01722.1
DDX3Y, ADAR -> Complex 01723.1
AKR1A1, MAP4K5 -> Complex 01724.1
TDP2, TTC38, Q5VST9, LYPD4 -> Complex 01725.1
MIPEP, CDC42SE1 -> Complex 01726.1
PIAS4, MMAB -> Complex 01727.1
SYNGR2, SLC34A2, ST3GAL1, CMTM4, SLC30A7, PCDH10 -> Complex 01728.1
NDUFB2, NDUFV2, FAM185A -> Complex 01729.1
EGFL6, ALG13 -> Complex 01730.1
ATP5ME, TAS2R41, PIGM -> Complex 01731.1
ATP5PD, MT-ATP6, ATP5PB, NTSR1, YIF1B, ZFYVE27, SLC43A3, CERS2, TMEM120A, SLC6A5 -> Complex 01732.1
ZBTB43, FAM107A, MN1, LMO3 -> Complex 01733.1
AMY2A, GYS1, GYG1, GBE1 -> Complex 01734.1
DHRS11, CYREN -> Complex 01735.1
CRYAB, SLC25A32 -> Complex 01736.1
GADD45A, MAP3K4 -> Complex 01737.1
SGSM2, MICAL2, PLA2G7, PTPRN, BPNT2 -> Complex 01738.1
FSTL5, SIPA1L2 -> Complex 01739.1
CD27, SLC25A51, C1GALT1, ADGRE2 -> Complex 01740.1
FBLL1, ZNF672, UNC50, ZNF384, LIN28A -> Complex 01741.1
SART1, PRPF3, SART3 -> Complex 01742.1
WDR43, WDR75, UTP15, UTP4, CNRIP1, NOL11 -> Complex 01743.1
DDX5, CCDC124, AVEN -> Complex 01744.1
AQP12B, RNF214 -> Complex 01745.1
USP46, WDR48, WDR20 -> Complex 01746.1
CD79A, CBS, SLC10A7, NKIRAS1, PEX16 -> Complex 01747.1
TRIM61, VXN -> Complex 01748.1
DOC2A, DOC2B, RPH3A -> Complex 01749.1
CCNJL, SLC25A33 -> Complex 01750.1
PLEKHA5, GTSE1 -> Complex 01751.1
HAS3, SLITRK5, SLC25A52, SLC39A4, PIGW, TMEM143 -> Complex 01752.1
MIF4GD, CTIF, DDX19A, DDX25, DDX19B, Q9XRX5 -> Complex 01753.1
SPAG6, SGIP1 -> Complex 01754.1
RPS4X, RPL38 -> Complex 01755.1
LTF, MUC5AC -> Complex 01756.1
AIRE, CPA4 -> Complex 01757.1
TXNDC12, MZT2A, TUBGCP6, TUBGCP5 -> Complex 01758.1
CSNK2A2, CSNK2B, CSNK2A1, RNF111, PCGF5, BHLHE23, HIRIP3, PHRF1 -> Complex 01759.1
